Automatic matches of the figure's words to Homo sapiens gene names (unchecked): IGF1, GRB10, GPC3

Caption: (A) Activation of Wnt and IGF-1 signaling pathways without the presence of GPC3. Frizzled serves as a cell-surface receptor for Wnt, and the canonical Wnt pathway leads to the accumulation of β-catenin in the cytoplasm and its eventual translocation into the nucleus to act as a transcriptional coactivator. The binding of IGF-1 to IGF-1R induces the activation of both ERK and c-Myc, which leads to cell proliferation, and the AKT signaling pathway, which leads to protein synthesis and growth. The binding of IGF-1 to IGF-1R also leads to receptor ubiquitination, which requires the function of Grb10. Monoubiquitination serves as a regulatory signal for receptor internalization and endosomal sorting, while polyubiquitination targets proteins for degradation by the 26S proteasome [, ]. The mechanism for the translocation of polyubiquitinated receptor tyrosine kinase to the proteasome is currently not clear. (B) GPC3 activates β-catenin [], ERK, AKT [], and c-Myc [] through cell-membrane receptors. GPC3 binds to and potentially sequestrates Grb10, thereby blocking IGF-1R ubiquitination and degradation in the proteasome. The status of receptor internalization in the presence of GPC3 was not examined in the present study. The mechanism for the cytoplasmic translocation of GPC3 is currently not clear.
Paper: Glypican-3 induces oncogenicity by preventing IGF-1R degradation, a process that can be blocked by Grb10. Wei Cheng, et al. Oncotarget. 2017 Oct 6;8(46):80429-80442. PMC5655209, Figure 8
Pathway figure: Glypican-3 induces oncogenicity by preventing IGF-1R degradation, a process that can be blocked by Grb10
